# P300–Clock–Bmal1 complex
Organism: Mus musculus
Source: CORUM 5.0

Subunits:
- Bmal1
- Clock
- Ep300